Ortholog: stress-induced-phosphoprotein 1
KEGG ortholog K09553
Symbol: STIP1

Pathways:
- Prion disease (map05020)

Functional classification:
- KEGG Orthology (KO) > Brite Hierarchies > Protein families: genetic information processing > Chaperones and folding catalysts
- Chaperones and folding catalysts > Other chaperones and cochaperones > Sti1 / p60

Genes in model organisms:
- Homo sapiens (human): STIP1
- Mus musculus (house mouse): Stip1
- Drosophila melanogaster (fruit fly): Stip1
- Caenorhabditis elegans (nematode): sti-1
- Saccharomyces cerevisiae (budding yeast): STI1
- Arabidopsis thaliana (thale cress): Hop1, Hop2, Hop3
- Rattus norvegicus (rat): Stip1
- Danio rerio (zebrafish): stip1
- Schizosaccharomyces pombe (fission yeast): sti1
- Oryza sativa japonica (Japanese rice): 4330134, 4336524

References:
- Demand J et al. The carboxy-terminal domain of Hsc70 provides binding sites for a distinct set of chaperone cofactors. Mol Cell Biol 18:2023-8 (1998) PMID:9528774
